The Bacterial Microcompartment Shell/Pore-forming Protein-1 (BMC-SP1) Family (TC 1.S.1)
============================================================

Transporter Classification Database family. Class 1: Channels/Pores; subclass 1.S: . 16 transport systems.

1.S.1.1.1  The PduA shell protein of 99 aas which forms a hexameric array with a pore in the array for diffusion of 1,2-propanediol but not propionaldehyde (Park et al. 2017). A serine that protrudes into the pore at the point of construction to form a hydrogen bond with propionaldehyde prevent it's free diffusion. Substrates enter these microcompartments by passing through the central pores in hexameric assemblies of shell proteins. Limiting the escape of toxic metabolic intermediates created inside the microcompartments confers a selective advantage for the host organism. The pore of the PduA hexamer has a lower energy barrier for passage of the propanediol substrate compared to the toxic propionaldehyde generated within the microcompartment (Park et al. 2017). PduA forms a selectively permeable pore tailored for the influx of 1,2-propanediol while restricting the efflux of propionaldehyde, a toxic intermediate of 1,2-propanediol catabolism (Chowdhury et al. 2015). The hexamer-hexamer interactions seen in PduA crystals persist in the cytoplasmic structures and reveal the profound influence of the two key amino acids, Lys-26 and Arg-79, on tiling, not only in the crystal lattice but also in the bacterial cytoplasm (Pang et al. 2014). There are several shell proteins, PduA and PduT being two of them, and their crystal structures have been determined (Crowley et al. 2010). PduA forms a symmetric homohexamer whose central pore appears tailored for facilitating transport of the 1,2-propanediol substrate. PduT is a novel, tandem domain shell protein that assembles as a pseudohexameric homotrimer. Its structure reveals an unexpected site for binding an [Fe-S] cluster at the center of the PduT pore (Crowley et al. 2010). The location of a metal redox cofactor in the pore of a shell protein suggests a novel mechanism for either transferring redox equivalents across the shell or for regenerating luminal [Fe-S] clusters.It is a minor shell protein of the Salmonella enterica microcompartment (BMC) dedicated to 1,2-propanediol (1,2-PD) degradation. The isolated BMC shell component protein ratio for J:A:B':B:K:T:U is approximately 15:10:7:6:1:1:2 (Crowley et al. 2010). PduJ is 89% identical to PduA; PduB is protein 1.S.2.1.2; PduU is protein 1.S.2.3.1 in TCDB.
Example: PduA of Salmonella typhimurium
Substrates: propane-1,2-diol
Protein: pduA (P0A1C7) - Bacterial microcompartment shell protein PduA - Salmonella typhimurium (strain LT2 / SGSC1412 / ATCC 700720)
Structures: 3NGK, 4PPD, 4QIE, 4QIF, 4QIG, 4RBT, 4RBU, 4RBV

1.S.1.1.2  EutM pore-forming shell protein of 96 aas with most of the protein except the C-terminus showing substantial hydrophobicity. It is in the ethanolamine metabolizing Eut microcompartment (Takenoya et al. 2010). Compartmentalization prevents escape of volatile or toxic intermediates, prevents off-pathway reactions, and creates private cofactor pools. Encapsulation in synthetic microcompartment organelles enhances the function of heterologous pathways. To this end, Slininger Lee et al. 2017 explored how small differences in the shell protein structure result in changes in the diffusion of metabolites through the shell. The ethanolamine utilization (Eut) protein EutM properly incorporates into the 1,2-propanediol utilization (Pdu) microcompartment, altering native metabolite accumulation and the resulting growth on 1,2-propanediol as the sole carbon source. Further, we identified a single pore-lining residue mutation that confers the same phenotype as substitution of the full EutM protein, indicating that small molecule diffusion through the shell is the cause of growth enhancement. The hydropathy index and charge of pore amino acids are important indicators to predict how pore mutations affect growth on 1,2-propanediol, likely by controlling diffusion of one or more metabolites. This study highlights the use of two strategies to engineer microcompartments to control metabolite transport: altering the existing shell protein pore via mutation of the pore-lining residues, and generating chimeras using shell proteins with the desired pores (Slininger Lee et al. 2017). This is a BMC-H protein.
Example: EutM of E. coli
Substrates: ethanolamine
Protein: eutM (P0ABF4) - Bacterial microcompartment shell protein EutM - Escherichia coli (strain K12)
Structures: 3I6P, 3MPW, 3MPY

1.S.1.1.3  Uncharacterized carboxysome shell protein of 103 aas. The carboxysome shell is permeable to protons (Menon et al. 2010).
Example: UP of Nostoc sphaeroides
Protein: WP_118167459.1 - BMC domain-containing protein - Nostoc sphaeroides - 2 TMS

1.S.1.1.4  BMC domain-containing protein of 185 aas. It has an internally duplicated domain of about 80 aas, corresponding to and homologous to the smaller (~90 residue) members of this family.
Example: BMC protein of Thermovenabulum gondwanense
Protein: WP_068749265.1 - BMC domain-containing protein - Thermovenabulum gondwanense - 1 TMS

1.S.1.1.5  BMC domain-containing protein of 96 aas
Example: BMC protein of Amycolatopsis jejuensis
Protein: WP_033292571.1 - Amycolatopsis jejuensis

1.S.1.1.6  Carbon dioxide-concentrating mechanism protein, CcmK, of 103 aas.
Example: CcmK of Leptolyngbya foveolarum (microbial mat metagenome)
Protein: PZO17530.1 - carbon dioxide-concentrating mechanism protein CcmK - Leptolyngbya foveolarum

1.S.1.1.7  ComK1 of 111 aas, possibly with one N-terminal TMS. It is one of four Carboxysome shell proteins called ComK1 - 4, all of which are homologous to each other (Kerfeld et al. 2005). The structures of other proteins in the carboxysome have been solved structurally. These include CsoSCA (formerly CsoS3), a bacterial carbonic anhydrase localized in the shell of the carboxysome, where it converts HCO3- to CO2 for use in carbon fixation by ribulose-bisphosphate carboxylase/oxygenase (RuBisCO) (Sawaya et al. 2006). The carboxysome contains a viral capsid-like protein shell (see above) (Yeates et al. 2007) and a RuBisCO chaperone protein, RbcX (Tanaka et al. 2007). Atomic-level models of the bacterial carboxysome shell have been proposed (Tanaka et al. 2008). Molecular simulations have unraveled the molecular principles that mediate selective permeability of carboxysome shell proteins (Faulkner et al. 2020).
Example: CcmK1 of Synechocystis sp. PCC6803
Substrates: carbon dioxide
Protein: ccmK1 (P72760) - Carboxysome shell protein CcmK1 - Synechocystis sp. (strain ATCC 27184 / PCC 6803 / Kazusa) - Carboxysome

1.S.1.1.8  CcmK3 shell protein of 102 aas. Heterohexamers formed by CcmK3 and CcmK4 increase the complexity of beta carboxysome shells (Sommer et al. 2019).
Example: CcmK3 of Synechococcus elongatus PCC7942
Substrates: carbon dioxide
Protein: ccmK3 (Q31RK3) - Carboxysome shell protein CcmK3 - Synechococcus elongatus (strain ATCC 33912 / PCC 7942 / FACHB-805) (Anacystis nidulans R2) - Carboxysome

1.S.1.1.9  Carboxysome shell protein, CcmK4, of 113 aas. It is a minor shell protein component of the carboxysome, a polyhedral inclusion where RuBisCO is sequestered. The central pore probably regulates metabolite flux, as might the gaps between assembled homohexamers (Kerfeld et al. 2005). Homohexamers make sheets that probably form the facets of the polyhedral carboxysome (Dryden et al. 2009). This subunit probably makes both homohexamers and heterohexamers with CcmK3 (Sommer et al. 2019). Trettel et al. 2024 have summarized the properties of carboxysomes including the pore-forming shell protein subunits, ComK4, and considered how that can be useful for biotechnological purposes. They have also compared the shell proteins of carboxysomes with those of other metabolic compartments. Their models predict the biophysical properties surrounding the central pore in BMC-H shell subunits, which in turn dictate the efficiency of substrate diffusion (Trettel et al. 2024).
Example: CcmK4 of Synechococcus elongatus PCC7942
Substrates: hydrogencarbonate, glyceraldehyde 3-phosphate, carbon dioxide, ribulose 5-phosphate
Protein: ccmK4 (P73407) - Carboxysome shell protein CcmK4 - Synechocystis sp. (strain ATCC 27184 / PCC 6803 / Kazusa) - 1 TMS - Carboxysome

1.S.1.1.10  ComK2 shell protein of 184 aas with 4 regions of mild hydrophobicity. It is a BMC-T protein (Faulkner et al. 2020).
Example: CcmK2 of Salmonella enterica subsp. enterica serovar Newport
Protein: ECI2864122.1 - Salmonella enterica subsp. enterica serovar Newport

1.S.1.1.11  Cut BMC shell protein, CmcB, of 94 aas (Ochoa et al. 2023). This shell protein plays a major role in choline transport across the shell of the choline utilization microcompartment of Escherichia coli 536 (Ochoa et al. 2023).
Example: CmcB of E. coli
Substrates: choline
Protein: WP_094276346.1 - BMC domain-containing protein - Escherichia coli

1.S.1.1.12  
Substrates: choline

1.S.1.1.13  Shell protein of 213 aas, an internal duplication of single domain proteins such as listed under TC#s 1.S.1.1.1 and 1.S.1.1.2, It shows 62 - 65 % identity with the latter two proteins.
Example: Duplicated shell protein of Haliangium ochraceum
Protein: 6NER_A - A Chain A, BMC-H tandem fusion protein - Haliangium ochraceum

1.S.1.1.14  Duplicated BMC domain-containing shell protein of 208 aas.
Example: Shell protein of Planctomycetaceae bacterium
Protein: MBT6724251.1 - MAG: BMC domain-containing protein - Planctomycetaceae bacterium

1.S.1.1.15  
Substrates: hydrogencarbonate
Protein: csoS3 (O85042) - Carboxysome shell carbonic anhydrase - Halothiobacillus neapolitanus (strain ATCC 23641 / DSM 15147 / CIP 104769 / NCIMB 8539 / c2) (Thiobacillus neapolitanus)

1.S.1.1.16  
Substrates: hydrogencarbonate
Protein: csoS1B (P45690) - Carboxysome shell protein CsoS1B - Halothiobacillus neapolitanus (strain ATCC 23641 / DSM 15147 / CIP 104769 / NCIMB 8539 / c2) (Thiobacillus neapolitanus)